Subunit: GABARAP
Organism: Homo sapiens

Complexes listed under this subunit:
- GABARAP, CALR [PDB; PDB:3dow]
- GABARAP, WDFY3 [PDB; PDB:3wim]
- GABARAP x2, AZI2 [PDB; PDB:7ea7]
- GABARAP x4, STX17 x4 [PDB; PDB:7bv4]
- GABARAP x4, KBTBD6 x4 [PDB; PDB:4xc2]
- GABARAP x4, TAX1BP1 x4 [PDB; PDB:8w6a]
- GABARAP x12, TEX264 x11 [PDB; PDB:7vec]
- GABARAP x8, ATG3 x8 [PDB; PDB:8afi, PDB:9e8p]
- GABARAP x5, TP53INP2 x5 [PDB; PDB:8t32, PDB:8t33, PDB:8t31]
- GABARAP x2 [PDB; PDB:7lsw, PDB:5dps, PDB:7ved, PDB:6hoj, PDB:6hyl, PDB:6hoh, PDB:7bru, PDB:7brt]
- HT_DM_Cluster241: VEGFD, GABARAP, ATG7, PDGFA, VEGFA, PGF, VEGFB, VEGFC, GABARAPL2 [Compleat; PMID 22036573]
- microtubule associated complex: EML1, MID1, MEFV, DCX, KIF1B, GABARAP, STAU1, EML2, MAPT, MAP2, MAP4, PAFAH1B1, MAP1B, PXN, FNTA, FNTB, RP1, ACTR1A, MAP1A, MAP7, PEA15, APPBP2, RANBP9, KIFC1, HDAC6, CLIP2, RABGAP1 [Compleat; PMID 11468188, 1905296, 11889140, 10202141, 9817760, 10077590, 8662970, 19228685, 9843960, 11001923, 10022909, 9588626, 10747907, 9226380, 8408219, 10840040, 7696711, 10521658, 8812494]